TLR1,2

Organism: Homo sapiens

Subunits:
Toll-like receptor 2 (TLR2, UniProt O60603). Cooperates with LY96 to mediate the innate immune response to bacterial lipoproteins and other microbial cell wall components. Cooperates with TLR1 or TLR6 to mediate the innate immune response to bacterial lipoproteins or lipopeptides (PubMed:21078852, PubMed:17889651). Acts via MYD88 and TRAF6, leading to NF-kappa-B activation, cytokine secretion and the inflammatory response. May also activate immune cells and promote apoptosis in response to the lipid moiety of lipoproteins (PubMed:10426995, PubMed:10426996). Recognizes mycoplasmal macrophage-activating lipopeptide-2kD (MALP-2), soluble tuberculosis factor (STF), phenol-soluble modulin (PSM) and B.burgdorferi outer surface protein A lipoprotein (OspA-L) cooperatively with TLR6 (PubMed:11441107). Stimulation of monocytes in vitro with M.tuberculosis PstS1 induces p38 MAPK and ERK1/2 activation primarily via this receptor, but also partially via TLR4 (PubMed:16622205). MAPK activation in response to bacterial peptidoglycan also occurs via this receptor (PubMed:16622205). Acts as a receptor for M.tuberculosis lipoproteins LprA, LprG, LpqH and PstS1, some lipoproteins are dependent on other coreceptors (TLR1, CD14 and/or CD36); the lipoproteins act as agonists to modulate antigen presenting cell functions in response to the pathogen (PubMed:19362712). M.tuberculosis HSP70 (dnaK) but not HSP65 (groEL-2) acts via this protein to stimulate NF-kappa-B expression (PubMed:15809303). Recognizes M.tuberculosis major T-antigen EsxA (ESAT-6) which inhibits downstream MYD88-dependent signaling (shown in mouse) (By similarity). Forms activation clusters composed of several receptors depending on the ligand, these clusters trigger signaling from the cell surface and subsequently are targeted to the Golgi in a lipid-raft dependent pathway. Forms the cluster TLR2:TLR6:CD14:CD36 in response to diacylated lipopeptides and TLR2:TLR1:CD14 in response to triacylated lipopeptides (PubMed:16880211). Required for normal uptake of M.tuberculosis, a process that is inhibited by M.tuberculosis LppM (By similarity).
Toll-like receptor 1 (TLR1, UniProt Q15399). Participates in the innate immune response to microbial agents. Specifically recognizes diacylated and triacylated lipopeptides. Cooperates with TLR2 to mediate the innate immune response to bacterial lipoproteins or lipopeptides (PubMed:21078852). Forms the activation cluster TLR2:TLR1:CD14 in response to triacylated lipopeptides, this cluster triggers signaling from the cell surface and subsequently is targeted to the Golgi in a lipid-raft dependent pathway (PubMed:16880211). Acts via MYD88 and TRAF6, leading to NF-kappa-B activation, cytokine secretion and the inflammatory response.

Regulation:
Liproproteins activates (+) TLR1,2
Monocyte differentiation antigen CD14 activates (+) TLR1,2
TLR1,2 activates (+) MYD88,IRAK (myddosome)